Ortholog: potassium voltage-gated channel Shaker-related subfamily A, beta member 3
KEGG ortholog K04884
Symbol: KCNAB3

Functional classification:
KEGG Orthology (KO) > Brite Hierarchies > Protein families: signaling and cellular processes > Ion channels
Ion channels > Voltage-gated cation channels > Potassium channel, voltage-gated (Kv)

Genes in model organisms:
Homo sapiens (human): KCNAB3
Mus musculus (house mouse): Kcnab3
Rattus norvegicus (rat): Kcnab3
Danio rerio (zebrafish): 100334158

Cross-references:
GO: 0005249
TC: 8.A.5.1

References:
Leicher T et al. Coexpression of the KCNA3B gene product with Kv1.5 leads to a novel A-type potassium channel. J Biol Chem 273:35095-101 (1998) PMID:9857044
